PRP8 (SGD:S000001208)
Organism: Saccharomyces cerevisiae S288C
Type: Gene Ontology causal activity model

Annotated activities:
- PRP8 has U1 snRNA binding [direct assay: PMID 23393194]
- PRP8 has U2 snRNA binding [direct assay: PMID 23393194]
- PRP8 has U5 snRNA binding [direct assay: PMID 9848662]
- PRP8 has U6 snRNA binding [direct assay: PMID 23393194]
- PRP8 has mRNA binding [high throughput direct assay: PMID 23222640]
- PRP8 acts in mRNA 5'-splice site recognition [mutant phenotype: PMID 29487104]
- PRP8 acts in mRNA 3'-splice site recognition [mutant phenotype: PMID 10628969]
- PRP8 acts in spliceosomal tri-snRNP complex assembly [mutant phenotype: PMID 17934474]
- PRP8 acts in generation of catalytic spliceosome for second transesterification step [mutant phenotype: PMID 22408182]
- PRP8 has pre-mRNA intronic binding [direct assay: PMID 23393194]
Other statements:
- PRP8 (contributes to second spliceosomal transesterification activity) [mutant phenotype: PMID 17626844]
- PRP8 (located in nucleus) [direct assay: PMID 17934474]
- PRP8 (part of U4/U6 x U5 tri-snRNP complex) [direct assay: PMID 10377396]
- PRP8 (part of U5 snRNP) [direct assay: PMID 17934474]